dhurrin biosynthesis

Source: MetaCyc pathway diagram

Processes:
1. tyr + a reduced [NADPH-hemoprotein reductase] + O2 => an oxidized [NADPH-hemoprotein reductase] + N-hydroxy-L-tyrosine + H2O + H+
2. O2 + a reduced [NADPH-hemoprotein reductase] + N-hydroxy-L-tyrosine => N,N-dihydroxy-L-tyrosine + an oxidized [NADPH-hemoprotein reductase] + H2O
3. N,N-dihydroxy-L-tyrosine + H+ => (E)-(4-hydroxyphenyl)acetaldehyde oxime + H2O + CO2
4. (E)-(4-hydroxyphenyl)acetaldehyde oxime => (Z)-[(4-hydroxyphenyl)acetaldehyde oxime]
5. (Z)-[(4-hydroxyphenyl)acetaldehyde oxime] => (4-hydroxyphenyl)acetonitrile + H2O
6. (4-hydroxyphenyl)acetonitrile + O2 + a reduced [NADPH-hemoprotein reductase] => (S)-4-hydroxymandelonitrile + an oxidized [NADPH-hemoprotein reductase] + H2O
7. UDP-α-D-glucose + (S)-4-hydroxymandelonitrile <=> UDP + H+ + dhurrin
   catalysed by: UDP-glucose:p-hydroxymandelonitrile-O-glucosyltransferase

Identifier: PWY-861
